# Mitochondrial RNase Z complex
Organism: Homo sapiens
Complex Portal accession: CPX-2240
Assembly: Heteroheptamer

Responsible for the 3' endonucleolytic cleavage of precursor tRNAs (pre-tRNAs), catalyzing phosphodiester bond hydrolysis to remove approximately 12 leader nucleotides to yield mature tRNAs. This immediately follows tRNA 5′-processing by the RNase P complex (CPX-6155). Also important for nuclear RNA processing of tRNAs and other non-coding RNAs such as sno-RNAs.

Properties: HSD17B10 forms a rectangular, symmetric tetramer. The C-terminal methyltransferase domain of TRMT10C binds on top of the HSD17B10 tetramer, with its active site facing sideways, with each monomer potentially binding to the HSD17B10 tetramer at a 180 degree angle. The sub-complex forms a shape-complementary platform for the canonical L-shape of tRNA. After 5'-leader cleavage by RNase P, most human mitochondrial tRNA precursors remain bound to TRMT10C/SDR5C1 tRNA-maturation platform. ELAC2 then straddles the tRNA molecule, binding to the mitochondrialtRNA T-arm loop and the TRMT10C N-terminal domain.

Gene Ontology: 3'-tRNA processing endoribonuclease activity (GO:0042781); mitochondrion (GO:0005739); endoribonuclease complex (GO:1902555); tRNA 3'-end processing (GO:0042780)

Components:
tRNA precursor (CHEBI:10668), 1 copy
zinc(2+) (CHEBI:29105), 2 copies
TRMT10C (tRNA methyltransferase 10 homolog C, UniProt Q7L0Y3), 2 copies
HSD17B10 (3-hydroxyacyl-CoA dehydrogenase type-2, UniProt Q99714), 4 copies
ELAC2 (Zinc phosphodiesterase ELAC protein 2, UniProt Q9BQ52), 1 copy

EC: 3.1.26.11
PDB structures: 9ey0, 9ey1, 8cbo, 8cbl
EMDB maps: EMD-50051, EMD-16547, EMD-16544
Evidence: biological system reconstruction evidence based on inference from background scientific knowledge used in manual assertion (ECO:0005547); emdb:EMD-50050
References: PMID 39516281, PMID 21593607, PMID 38824131